Caption: Figure
Paper: Reconstitution of biosynthetic pathway for mushroom-derived cyathane diterpenes in yeast and generation of new “non-natural” analogues. Ke Ma, et al. Acta Pharm Sin B. 2021 Sep;11(9):2945-2956. PMC8463280, AF1
Pathway figure: Reconstitution of biosynthetic pathway for mushroom-derived cyathane diterpenes in yeast and generation of new “non-natural” analogues
